cyanoalanine nitrilase
EC 3.5.5.4
Class: Hydrolases > Acting on carbon-nitrogen bonds, other than peptide bonds > In nitriles
Systematic name: 3-cyano-L-alanine aminohydrolase
Also called: beta-cyanoalanine nitrilase

## Reaction
  3-cyano-L-alanine + 2 H2O = L-aspartate + NH3 (overall reaction)
  (1a) 3-cyano-L-alanine + H2O = L-asparagine
  (1b) L-asparagine + H2O = L-aspartate + NH3

## Reactions in KEGG
  L-Asparagine + H2O <=> L-Aspartate + Ammonia (R00485)
  3-Cyano-L-alanine + 2 H2O <=> L-Aspartate + Ammonia (R00486)
  L-Asparagine <=> 3-Cyano-L-alanine + H2O (R01267)

## Substrates
  3-cyano-L-alanine; H2O; L-asparagine

## Products
  L-aspartate; NH3; L-asparagine

## Pathways
  Cyanoamino acid metabolism (map00460)
  Metabolic pathways (map01100)
  Biosynthesis of secondary metabolites (map01110)

## Comment
  L-Asparagine is formed as an intermediate. cf. EC 4.2.1.65, 3-cyanoalanine hydratase and EC 3.5.1.1, asparaginase.

## Orthologs
  beta-cyano-L-alanine hydratase/nitrilase (NIT4, K13035): Arabidopsis NIT4

## History
  EC 3.5.5.4 created 1986

## References
  Yanase H et al. Purification, crystallization and some properties of beta-cyano-L-alanine-degrading enzyme in Pseudomonas sp. 13. Agric Biol Chem 47:473-482 (1983)
